SynGO synapse annotation of Srpx2
GO-CAM causal activity model. Organism: Rattus norvegicus.
Rationale: Figure 1: SRPX2 overexpression in cultured cortical neurons increased excitatory, but not inhibitory, synapse density. Figure 2: SRPX2 knockdown and secretion of dominant negative SRPX2 decrease excitatory synaptic density in cultured cortical neurons. Figure 4: In vivo assay. "Neurons transfected with SRXP2-directed shRNA showed a decrease in the density of dendritic spines on the apical dendrite of layer V/VI neurons (Fig. 4, B and C), an effect that is reversed by cotransfection of the shRNA-resistant SRPX2 construct.". Experimental description: Results, Figure 2 legend: "Rat cortical neurons were cotransfected with BFP and scrambled shRNA, SRPX2 shRNA, or SRPX2 shRNA and rescue construct (SRPX2 rescue) and then stained for excitatory or inhibitory synaptic markers."
Gene products: Srpx2

Annotated activities:
1. activity of Srpx2 [PMID 24179158]
   part of: regulation of synapse assembly (occurs in glutamatergic synapse (part of cerebral cortex)) [PMID 24179158]